Relations of Homo sapiens 5-amino-1-(5-phosphonato-D-ribosyl)imidazol-3-ium in Recon X, through Pathway Commons
The pairs below are inferred automatically from reactions and complexes. Any citations are for those, not for the pair itself.

5-amino-1-(5-phosphonato-D-ribosyl)imidazol-3-ium is produced from 2-formamido-N(1)-(5-O-phosphonato-D-ribosyl)acetamidine [PMID 4084560]; 5-amino-1-(5-phosphonato-D-ribosyl)imidazole-4-carboxylate.
5-amino-1-(5-phosphonato-D-ribosyl)imidazol-3-ium is used to produce 2-formamido-N(1)-(5-O-phosphonato-D-ribosyl)acetamidine [PMID 4084560]; 5-amino-1-(5-phosphonato-D-ribosyl)imidazole-4-carboxylate; ATP(4-) [PMID 4084560].
5-amino-1-(5-phosphonato-D-ribosyl)imidazol-3-ium reacts with ADP [PMID 4084560]; carbon dioxide; hydrogenphosphate [PMID 4084560].